4-Hydroxybutyric Aciduria/Succinic Semialdehyde Dehydrogenase Deficiency (SMP0000243, PW000070)

Organism: Homo sapiens
Category: Metabolite Pathway / Disease

Description
4-Hydroxybutyric Aciduria/Succinic Semialdehyde Dehydrogenase Deficiency (SSADH; Gamma-hydroxybutyric acidemia) inhibits the formation of succinate from GABA. This deficiency results in urinary excretion of 4-hydroxybutyric acid. In vivo proton MR also indicates elevated GABA levels as compared with an age-matched control. Symptoms include ataxia, chorea or athetosis, motor retardation, seizures, macrocephaly and delayed or abnormal speech development.

Proteins
Aspartate aminotransferase, mitochondrial (GOT2, P00505); Delta-1-pyrroline-5-carboxylate dehydrogenase, mitochondrial (ALDH4A1, P30038); Carbamoyl-phosphate synthase [ammonia], mitochondrial (CPS1, P31327); Succinate-semialdehyde dehydrogenase, mitochondrial (ALDH5A1, P51649); 4-aminobutyrate aminotransferase, mitochondrial (ABAT, P80404); Glutamate--cysteine ligase regulatory subunit (GCLM, P48507); Glutamate--cysteine ligase catalytic subunit (GCLC, P48506); Glutamine--tRNA ligase (QARS1, P47897); Glutamate decarboxylase 1 (GAD1, Q99259); Alanine aminotransferase 1 (GPT, P24298); Amidophosphoribosyltransferase (PPAT, Q06203); GMP synthase [glutamine-hydrolyzing] (GMPS, P49915); Glutamine--fructose-6-phosphate aminotransferase [isomerizing] 1 (GFPT1, Q06210); Probable glutamate--tRNA ligase, mitochondrial (EARS2, Q5JPH6); Glutamine synthetase (GLUL, A8YXX4); Glutaminase liver isoform, mitochondrial (GLS2, Q9UI32); Glutamate dehydrogenase 1, mitochondrial (GLUD1, P00367); N-acetyl-D-glucosamine kinase (NAGK, Q9UJ70); Glutathione synthetase (GSS, P48637); CAD protein (CAD, P27708); Glucosamine 6-phosphate N-acetyltransferase (GNPNAT1, Q96EK6); Glutathione reductase, mitochondrial (GSR, P00390)

Metabolites
1-Pyrroline-5-carboxylic acid; 5-Phosphoribosylamine; Acetyl-CoA; Adenosine diphosphate; Adenosine diphosphate ribose; Adenosine monophosphate; Adenosine triphosphate; Ammonia; Carbamoyl phosphate; Carbon dioxide; Carbonic acid; Chitin; Coenzyme A; Fructose 6-phosphate; Glucosamine 6-phosphate; Glutathione; Glycine; Guanosine monophosphate; Hydrogen Ion; L-Alanine; L-Aspartic acid; L-Cysteine; L-Glutamic acid; L-Glutamine; N-Acetyl-D-Glucosamine 6-Phosphate; NAD; NADH; NADP; NADPH; Nicotinic acid adenine dinucleotide; Oxalacetic acid; Oxidized glutathione; Oxoglutaric acid; Phosphate; Phosphoribosyl pyrophosphate; Phosphoric acid; Pyrophosphate; Pyruvic acid; Succinic acid; Succinic acid semialdehyde; Water; Xanthylic acid; γ-Aminobutyric acid; γ-Glutamylcysteine

Reactions
1. NAD + 2 Water + 1-Pyrroline-5-carboxylic acid <=> L-Glutamic acid + NADH; enzyme: Delta-1-pyrroline-5-carboxylate dehydrogenase, mitochondrial (ALDH4A1); EC 1.2.1.88; in Mitochondrion
2. Adenosine triphosphate + L-Glutamic acid + Ammonia => L-Glutamine + Adenosine diphosphate + Phosphate; enzyme: Glutamine synthetase (GLUL); EC 6.3.1.2; in Cytoplasm
3. L-Glutamine + Water => L-Glutamic acid + Ammonia; enzyme: Glutaminase liver isoform, mitochondrial (GLS2); EC 3.5.1.2; in Mitochondrion
4. L-Glutamic acid + NAD + Water => Ammonia + Oxoglutaric acid + NADH; enzyme: Glutamate dehydrogenase 1, mitochondrial (GLUD1); EC 1.4.1.3; in Mitochondrion
5. L-Alanine + Oxoglutaric acid <=> Pyruvic acid + L-Glutamic acid; enzyme: Alanine aminotransferase 1 (GPT); EC 2.6.1.2; in Cytoplasm
6. 5-Phosphoribosylamine + L-Glutamic acid + Pyrophosphate <=> Water + Phosphoribosyl pyrophosphate + L-Glutamine; enzyme: Amidophosphoribosyltransferase (PPAT); EC 2.4.2.14; in Cytoplasm
7. L-Glutamine + Fructose 6-phosphate => Glucosamine 6-phosphate + L-Glutamic acid; enzyme: Glutamine--fructose-6-phosphate aminotransferase (GFPT1); EC 2.6.1.16; in Cytoplasm
8. Acetyl-CoA + Glucosamine 6-phosphate => N-Acetyl-D-Glucosamine 6-Phosphate + Coenzyme A; enzyme: Glucosamine 6-phosphate N-acetyltransferase (GNPNAT1); EC 2.3.1.4; in Cell Membrane
9. L-Glutamic acid => Carbon dioxide + γ-Aminobutyric acid; enzyme: Glutamate decarboxylase 1 (GAD1); EC 4.1.1.15; in Cytoplasm
10. Oxoglutaric acid + γ-Aminobutyric acid <=> L-Glutamic acid + Succinic acid semialdehyde; enzyme: 4-aminobutyrate aminotransferase, mitochondrial (ABAT); in Cytoplasm
11. NAD + Water + Succinic acid semialdehyde => Succinic acid + Hydrogen Ion + NADH; enzyme: Succinate-semialdehyde dehydrogenase, mitochondrial (ALDH5A1); EC 1.2.1.24; in Mitochondrion
12. L-Cysteine + Adenosine triphosphate + L-Glutamic acid => Adenosine diphosphate ribose + γ-Glutamylcysteine + Phosphate; enzyme: Glutamate--cysteine ligase (GCLM, GCLC); EC 6.3.2.2; in Cytoplasm
13. 3 N-Acetyl-D-Glucosamine 6-Phosphate + 3 Adenosine diphosphate ribose => 3 Adenosine triphosphate + 3 Chitin; enzyme: N-acetyl-D-glucosamine kinase (NAGK); EC 2.7.1.59; in Cytoplasm
14. Glycine + Adenosine triphosphate + γ-Glutamylcysteine => Glutathione + Adenosine diphosphate + Phosphate; enzyme: Glutathione synthetase (GSS); EC 6.3.2.3; in Cytoplasm
15. Water + 2 Adenosine triphosphate + L-Glutamine + Carbonic acid => Carbamoyl phosphate + L-Glutamic acid + 2 Adenosine diphosphate + Phosphoric acid; enzyme: CAD protein (CAD); in Cytoplasm
16. tRNA(Gln) + L-Glutamine + Adenosine triphosphate => L-Glutaminyl-tRNA(Gln) + Adenosine monophosphate + Pyrophosphate; enzyme: Glutamine--tRNA ligase (QARS1); EC 6.1.1.18
17. Water + Nicotinic acid adenine dinucleotide + Adenosine triphosphate + L-Glutamine => Adenosine monophosphate + L-Glutamic acid + NAD + Pyrophosphate; in Cytoplasm
18. Water + Adenosine triphosphate + L-Glutamine + Xanthylic acid => Adenosine monophosphate + Guanosine monophosphate + L-Glutamic acid + Pyrophosphate; enzyme: GMP synthase [glutamine-hydrolyzing] (GMPS); EC 6.3.5.2; in Cytoplasm
19. L-Aspartic acid + Oxoglutaric acid <=> L-Glutamic acid + Oxalacetic acid; enzyme: Aspartate aminotransferase, mitochondrial (GOT2); in Cytoplasm
20. Oxoglutaric acid + Adenosine triphosphate + tRNA(Glu) => Adenosine monophosphate + L-Glutamyl-tRNA(Glu) + Pyrophosphate; enzyme: Probable glutamate--tRNA ligase, mitochondrial (EARS2); EC 6.1.1.17; in Cytoplasm
21. Oxidized glutathione + NADPH <=> 2 Glutathione + NADP; enzyme: Glutathione reductase, mitochondrial (GSR); EC 1.8.1.7; in Mitochondrion
22. Carbon dioxide + 2 Adenosine triphosphate + Ammonia + Water => Carbamoyl phosphate + Phosphoric acid + 2 Adenosine diphosphate; enzyme: Carbamoyl-phosphate synthase [ammonia], mitochondrial (CPS1); EC 6.3.4.16; in Mitochondrion

Linked pathways
Histidine Metabolism (SMP0000044) via L-Glutamic acid; Pyrimidine Metabolism (SMP0000046) via Carbamoyl phosphate; Purine Metabolism (SMP0000050) via 5-Phosphoribosylamine; Urea Cycle (SMP0000059) via L-Glutamic acid; Glutathione Metabolism (SMP0000015) via L-Glutamic acid; Arginine and Proline Metabolism (SMP0000020) via 1-Pyrroline-5-carboxylic acid, γ-Aminobutyric acid

References
PMID 14635103, PMID 16542398, PMID 9093300, PMID 9553943, PMID 6627675, PMID 11544478, PMID 26635200, PMID 11181995